Organism: Escherichia coli K-12 MG1655
Source: EcoCyc 27.1

Reaction steps:
1. L-glutamate + ATP => γ-L-glutamyl 5-phosphate + ADP (EC 2.7.2.11)
   enzyme: glutamate 5-kinase, encoded by proB (b0242); cofactors: Mg2+; inhibited by L-proline (allosteric), ADP (competitive); Km ATP 500 µM, ATP 2000 µM; evidence: experimental, PMID 6319365, 17069808, 2999068, 2567735, 15502337, 16337196, 20970428, 21186348. Note: The enzyme shows cooperativity towards glutamate [PMID 2567735, 20970428].  Feedback inhibition of G5K by proline was first reported by [PMID 5322806, 4904678] using the enzyme from E. coli strain W.
2. γ-L-glutamyl 5-phosphate + NADPH + H+ => L-glutamate-5-semialdehyde + phosphate + NADP+ (EC 1.2.1.41)
   enzyme: glutamate-5-semialdehyde dehydrogenase, encoded by proA (b0243); inhibited by p-chloromercuribenzoate, Cu2+, Ni2+, 3-(phosphonoacetylamido)-L-alanine (competitive), Co2+, Ba2+, NADP+ (competitive); Km L-glutamate-5-semialdehyde 300 µM, phosphate 350 µM, NADP+ 50 µM; kcat L-glutamate-5-semialdehyde 1 /s; evidence: experimental, PMID 7034716, 6337636, 7035170, 18757760. Note: Due to the highly labile nature of γ-L-glutamyl 5-phosphate, the enzyme activity is measured in vitro in the reverse direction [PMID 7034716]. Inhibition and kinetic studies deal with the overall reaction including the spontaneous production of pyrroline-5'-carboxylate [PMID 6337636].
3. L-glutamate-5-semialdehyde <=> H+ + H2O + (S)-1-pyrroline-5-carboxylate (spontaneous)
4. NAD(P)H + (S)-1-pyrroline-5-carboxylate + 2 H+ => NAD(P)+ + L-proline (EC 1.5.1.2)
   enzyme: pyrroline-5-carboxylate reductase, encoded by proC (b0386); inhibited by p-chloromercuribenzoate, L-proline (competitive), NADP+ (competitive); Km L-thiazolidine-4-carboxylate 1320 µM, (S)-1-pyrroline-5-carboxylate 340 µM, NADH 230 µM, (S)-1-pyrroline-5-carboxylate 150 µM, NADPH 30 µM; evidence: experimental, PMID 12133, 6296787, 11381339. Note: The enzyme can use either NADH or NADPH as the reducing agent, but the reaction is 7-fold more active with NADPH [PMID 12133]. All Kms listed below were determined using a racemic mixture of D- and L-pyrroline-5-carboxylate and may thus overestimate the Km, as the enzyme is specific for the L isomer [PMID 12133].

Genes (3): proB, proA, proC

This is the pathway L-proline biosynthesis I (from L-glutamate)

Identifier: PROSYN-PWY
Pathway class: Proline Biosynthesis
Linked pathways: L-glutamate -> L-glutamate biosynthesis III -> transport of L-glutamate -> transport of glutamate -> L-glutamate:H+ symporter
Evidence: experimental
References: PMID 13416285

Summary:
General Background

Proline, a cyclic amino acid, is one of the basic building blocks of proteins. In addition, proline has other important functions. It acts as an osmoprotectant in bacteria [PMID 1741624], plants and animals [PMID 16043587], protecting cells from osmotic stress; it participates in free radical scavenging [PMID 18167531]; and it can serve as a source of carbon and nitrogen [PMID 3072423]. Microorganisms, plants, and animals synthesize L-proline from L-glutamate in three steps as shown in this pathway. While plants [PMID 1384052] and animals [PMID 10037775, 8761662] employ a single bi-functional enzyme to catalyze the first two steps, in bacteria they are carried out by two independent mono-functional enzymes. 

About This Pathway

The biosynthesis of L-proline in E. coli involves the reduction of L-glutamate to glutamate semialdehyde in two consecutive enzymatic steps. This is followed by a spontaneous dehydration step in which L-glutamate γ-semialdehyde is converted into its cyclic derivative, pyrroline-5-carboxylate, which is subsequently reduced to L-proline. The first reaction in the pathway is catalyzed by glutamate 5-kinase [PMID 6319365]. The second reaction, NADPH-dependent reduction of γ-glutamyl phosphate to glutamate-5-semialdehyde, is catalyzed by glutamate-5-semialdehyde dehydrogenase [PMID 6337636]. Although glutamate 5-kinase activity produces the unstable intermediate γ-L-glutamyl 5-phosphate, suggesting the formation of a complex to channel this compound to glutamate-5-semialdehyde dehydrogenase [PMID 4152574], a stable complex between G5K and ProA could not be isolated [PMID 6319365]. The final step in the pathway, the reduction of pyrroline-5-carboxylate to L-proline, is catalyzed by the NADPH-dependent pyrroline-5-carboxylate reductase [PMID 6296787].

Review: [PMID 26443591]
